Target: AP4M1
Organism: Homo sapiens
Identifier: O00189
Protein name: AP-4 complex subunit mu-1

Regulation collected from pathway and interaction resources:
- FOXP3 (Forkhead box protein P3) regulates transcription of AP4M1 [HTRIdb; PMID 20554955]
- Binding partners, no direction known: AP4B1 [HINT, Lit-BM-17; PMID 10436028, 33961781]; TEPSIN [HINT, IntAct; PMID 26496610, 32073997, 33961781]

Intercellular roles and location: intracellular